Organism: Bacillus subtilis 168
Source: SubtiWiki

Repressed targets (1):
- yfmG (BSU_07480), unknown: attenuation

Regulon: yfmH regulon
leader peptide
Locus: new_820648_820823
